A drug

## Properties
- Formula: C23H15N3O
- Exact mass: 349.1215
- Mol weight: 349.3847

## Efficacy
- Antiepileptic, AMPA receptor antagonist

## Pathways of the targets
- Neuroactive ligand-receptor interaction (hsa04080)
- Glutamatergic synapse (hsa04724)
- Dopaminergic synapse (hsa04728)

## Metabolism
- Enzyme: CYP3A

## Class
- Neuropsychiatric agent
- DG03199  Antiepileptic agent
- DG01569  AMPA receptor antagonist
- Metabolizing enzyme substrate
- DG01633  CYP3A/CYP3A4 substrate

This drug is Perampanel (USAN).
KEGG drug D08964
Also called: Fycompa (TN)

## Classification
- Anatomical Therapeutic Chemical (ATC) classification > N NERVOUS SYSTEM > N03 ANTIEPILEPTICS > N03A ANTIEPILEPTICS > N03AX Other antiepileptics > N03AX22 Perampanel
- Drug groups > Neuropsychiatric agent > DG03199  Antiepileptic agent > DG01569  AMPA receptor antagonist > DG01901  Perampanel
- Drug groups > Metabolizing enzyme substrate > DG01633  CYP3A/CYP3A4 substrate > DG01901  Perampanel
- Target-based classification of drugs > Ion channels > Ligand-gated ion channels > Glutamate (ionotropic), non-NMDA > GRIA
- Drug metabolizing enzymes and transporters [br08309.html] > Drug metabolizing enzymes

## Comment
- ATC code: N03AX22
- Chemical structure group: DG01901
- Product (DG01901): D10780<JP/US>

## Cross-references
- CAS: 380917-97-5
- PubChem: 96025647
- ChEBI: 71013
- PDB-CCD: 6ZP[PDBj]
- LigandBox: D08964
